pi4k2a, phosphatidylinositol 4-kinase type 2 alpha (Danio rerio)

Lipid-related gene in the LIPID MAPS Proteome Database (LMP011773). Gene ID 406667. UniProt Q6PE18.

Synonyms: pi4kii; zgc:63646; wu:fc84f05; pi4kII alpha
Alternate names: phosphatidylinositol 4-kinase type 2-alpha; PI4KII-alpha; phosphatidylinositol 4-kinase type II; phosphatidylinositol 4-kinase II alpha; phosphatidylinositol 4-kinase type II-alpha
EC Number: 2.7.1.67
Catalytic Activity: ATP + 1-phosphatidyl-1D-myo-inositol = ADP + 1-phosphatidyl-1D-myo-inositol 4-phosphate.
Function: Contributes to the overall PI4-kinase activity of the cell. The phosphorylation of phosphatidylinositol (PI) to PI4P is the first committed step in the generation of phosphatidylinositol 4,5-bisphosphate (PIP2), a precursor of the second messenger inositol 1,4,5-trisphosphate (InsP3) (By similarity). {ECO:0000250}.
Similarity: Belongs to the PI3/PI4-kinase family. Type II PI4K subfamily. {ECO:0000305}.
Similarity: Contains 1 PI3K/PI4K domain. {ECO:0000305}.
Subcellular Location: Cytoplasm {ECO:0000250}. Golgi apparatus, trans-Golgi network membrane {ECO:0000250}; Lipid-anchor {ECO:0000250}. Membrane raft {ECO:0000250}. Cell projection, dendrite {ECO:0000250}. Cell junction, synapse, presynaptic cell membrane {ECO:0000250}. Cell junction, synapse, synaptosome {ECO:0000250}. Mitochondrion {ECO:0000250}. Endosome {ECO:0000250}. Cytoplasmic vesicle {ECO:0000250}.
KEGG pathways: Inositol phosphate metabolism
Reactome pathways: Synthesis of PIPs at the early endosome membrane; Synthesis of PIPs at the plasma membrane
GO function: 1-phosphatidylinositol 4-kinase activity (IEA); AP-3 adaptor complex binding (ISS); ATP binding (IEA)
GO component: cell junction (IEA); cytoplasmic vesicle (ISS); dendrite (ISS); endosome (ISS); Golgi apparatus (IEA); growing cell tip (ISS); host cell presynaptic membrane (ISS); mitochondrion (ISS); neuronal cell body (ISS); neuron projection (ISS); presynaptic membrane (ISS)
Domains: Phosphatidylinositol 3-/4-kinase, catalytic domain